# L-alanine racemase

Organism: Escherichia coli K-12

## Subunits
Alanine racemase, catabolic (dadX, UniProt P29012), EC 5.1.1.1. Isomerizes L-alanine to D-alanine which is then oxidized to pyruvate by DadA.
Alanine racemase, biosynthetic (alr, UniProt P0A6B4), EC 5.1.1.1. Catalyzes the interconversion of L-alanine and D-alanine. Provides the D-alanine required for cell wall biosynthesis.

## Reactions catalysed
L-Alanine <=> D-Alanine
L-Alanine => D-Alanine